Type: complex
Organism: Homo sapiens

Curated causal relations that act on it:
1. CCND3 (G1/S-specific cyclin-D3) is a component of [this complex].
  Evidence (PMID 8114739): Here, we show that the human PLSTIRE gene product is a novel cyclin-dependent kinase, cdk6. The cdk6 kinase is associated with cyclins D1, D2, and D3 in lysates of human cells and is activated by coexpression with D-type cyclins in Sf9 insect cells.
2. CDK6 (Cyclin-dependent kinase 6) is a component of [this complex].
  Evidence (PMID 8114739): Here, we show that the human PLSTIRE gene product is a novel cyclin-dependent kinase, cdk6. The cdk6 kinase is associated with cyclins D1, D2, and D3 in lysates of human cells and is activated by coexpression with D-type cyclins in Sf9 insect cells.

Regulated entity: CyclinD3/CDK6
Identifier: SIGNOR-C234
Members: CCND3, CDK6